Relations of Homo sapiens ferroheme b in Recon X, through Pathway Commons
The pairs below are inferred automatically from reactions and complexes. Any citations are for those, not for the pair itself.

ferroheme b is produced from iron(2+) [PMID 7983009]; protoporphyrinate [PMID 7983009].
ferroheme b is used to produce biliverdin(2-) [PMID 16356137]; carbon monoxide [PMID 16356137]; iron(2+) [PMID 16356137].